# RPP38
Organism: Homo sapiens
Identifier: P78345
Protein name: Ribonuclease P protein subunit p38

Regulation collected from pathway and interaction resources:
FOXP3 (Forkhead box protein P3) regulates transcription of RPP38 [HTRIdb; PMID 20554955]
Binding partners, no direction known: ABL1 [DOMINO, SPIKE; PMID 17474147]; CRK [DOMINO, SPIKE; PMID 17474147]; FYN [DOMINO, SPIKE; PMID 17474147]; NCK1 [DOMINO, SPIKE; PMID 17474147]; POP1 [HINT, HPRD, SPIKE; PMID 11455963, 15096576, 16189514]; POP4 [HINT, HPRD, IntAct, SPIKE; PMID 11455963, 15096576, 30454648, 33961781, 16189514]; POP7 [HINT, HPRD, SPIKE; PMID 33961781, 9630247, 16189514]; RPP14 [HINT, HPRD; PMID 11455963, 33961781]; RPP21 [HINT, HPRD; PMID 11455963, 30454648, 33961781]; RPP25 [HINT, HPRD; PMID 15096576, 33961781]; SRC [DOMINO, SPIKE; PMID 17474147]

Intercellular roles and location: intracellular